Curated chemical-gene interactions, Comparative Toxicogenomics Database
Organism: Homo sapiens

The compound results in decreased expression of mRNA:
- BAX, BCL2, TP53 (PMID 36807289)

The compound results in decreased expression of protein:
- TP53 (PMID 36807289)

The compound affects the expression of mRNA:
- TXNRD1 (PMID 36807289)

The compound results in decreased activity of protein:
- TXNRD1 (PMID 36807289)

Effects on cell and tissue processes:
- the compound affects apoptotic process, in MCF-7 Cells (PMID 36807289)
- the compound affects apoptotic process, in Breast, Cell Line, Tumor (PMID 36807289)
- the compound affects cellular metabolic process, in Breast, Cell Line, Tumor (PMID 36807289)
- the compound results in decreased cellular metabolic process, in MCF-7 Cells (PMID 36807289)
- the compound results in decreased wound healing, spreading of cells, in MCF-7 Cells (PMID 36807289)
- the compound results in decreased wound healing, spreading of cells, in Breast, Cell Line, Tumor (PMID 36807289)

Compound: evernic acid (MeSH C050847)
